ARF3 (SGD:S000005620)
Organism: Saccharomyces cerevisiae S288C
Type: Gene Ontology causal activity model

Annotated activities:
- ARF3 has GTPase activity [PMID 8063710]
- ARF3 has enzyme activator activity; input BUD2; part of invasive growth in response to glucose limitation [PMID 23783029]
- ARF3 has mRNA binding [PMID 20844764]
- ARF3 acts in cellular bud site selection [PMID 12972567]
- ARF3 acts in intracellular protein transport [PMID 8063710]
- ARF3 acts in actin filament bundle assembly [PMID 17425670]
- ARF3 acts in invasive filamentous growth [PMID 23783029]
- ARF3 acts in endocytosis [PMID 18208507]
- ARF3 acts in actin cortical patch localization [PMID 17425670]
- ARF3 acts in positive regulation of phosphatidylinositol biosynthetic process [PMID 18208507]
Other statements:
- ARF3 (located in cellular bud neck) [PMID 17786213]
- ARF3 (located in cellular bud tip) [PMID 17786213]
- ARF3 (located in cytosol) [PMID 26928762]